Organism: Homo sapiens
Source: DisGeNet, disease

Members (33):
ACADVL, ACTB, ADK, AHCY, ALDH1L1, ALDOB, APOA1, ATF4, ATP5F1B, BDNF, CA9, CPA2, CS, CTRB1, EGR1, ESD, GAPDH, GNAS, MPO, NME1, NOS1, NOS3, NPPA, PCK2, PDYN, PLAT, POMC, RPS14, RPS2, SARDH, SOD2, TFPI, TKT

Category: Anoxemia